Gluconeogenesis in Shewanella piezotolerans (strain WP3 / JCM 13877)

Class: Carbohydrate biosynthesis

Member: Phosphoenolpyruvate carboxykinase (ATP), gene pckA (swp_0182), UniProt B8CH32, EC 4.1.1.49
  oxaloacetate + ATP = phosphoenolpyruvate + ADP + CO2 [RHEA:18617]
  Cofactors: Mn(2+)
  Location: Cytoplasm
  Function: Involved in the gluconeogenesis. Catalyzes the conversion of oxaloacetate (OAA) to phosphoenolpyruvate (PEP) through direct phosphoryl transfer between the nucleoside triphosphate and OAA.
  Evidence for the pathway: by sequence model
Member: Glucose-6-phosphate isomerase, gene pgi (swp_3742), UniProt B8CSD4, EC 5.3.1.9
  alpha-D-glucose 6-phosphate = beta-D-fructose 6-phosphate [RHEA:11816]
  Location: Cytoplasm
  Function: Catalyzes the reversible isomerization of glucose-6-phosphate to fructose-6-phosphate.
  Evidence for the pathway: by sequence model
Member: Triosephosphate isomerase, gene tpiA (swp_1214), UniProt B8CKG9, EC 5.3.1.1
  D-glyceraldehyde 3-phosphate = dihydroxyacetone phosphate [RHEA:18585]
  Location: Cytoplasm
  Function: Involved in the gluconeogenesis. Catalyzes stereospecifically the conversion of dihydroxyacetone phosphate (DHAP) to D-glyceraldehyde-3-phosphate (G3P).
  Evidence for the pathway: by sequence model
